Pathway figure: Proposed biosynthetic pathway for gliotoxin
Paper: Reconstitution of the early steps of gliotoxin biosynthesis in Aspergillus nidulans reveals the role of the monooxygenase GliC. Shu-Lin Chang, et al. Bioorg Med Chem Lett. ;23(7):2155-2157. PMC3640825, SF1

Caption: Proposed biosynthetic pathway for gliotoxin. Following the condensation of l-Phe and l-Ser by GliP, the oxidation of the α carbon of l-Phe was catalyzed by GliC. A series of subsequent reactions including a GliT-mediated tailoring reaction result in gliotoxin formation. Compound 3 was isolated as a stable shunt metabolite following co-expression of GliP and GliC. aCompound 5 is a hypothetic product which has not been detected in HPLC-DAD-MS.
